uncharacterized protein
KEGG ortholog K07003

Functional classification:
- KEGG Orthology (KO) > Not Included in Pathway or Brite > Poorly characterized > Function unknown

Genes in model organisms:
- Pseudomonas aeruginosa PAO1: PA3079

Cross-references:
- COG: COG1033
